NAD
Canis lupus familiaris, Comparative Toxicogenomics Database, MeSH D009243

Effects on cell and tissue processes:
- idebenone inhibits the reaction [NAD affects membrane lipid catabolic process], in Brain, Mitochondria (PMID 2871147)
- NAD affects membrane lipid catabolic process, in Brain, Mitochondria (PMID 2871147)
- NAD results in increased regulation of heart rate, in Cardiovascular System (PMID 2416290)
